MNXR166039: UDP-D-xylose:flavonol-3-O-glycoside 2''-O-beta-D-xylosyltransferase

Reaction: UDP + H(+) + a flavonol 3-O-[beta-D-xylosyl-(1->2)-beta-D-glycoside] = UDP-alpha-D-xylose + a flavonol 3-O-glycoside
Mass and charge balanced.
Compounds:
- UDP (MNXM1102128; chebi:58223), C9H11N2O12P2, charge -3, SMILES O=C1C=CN([C@@H]2O[C@H](COP(=O)([O-])OP(=O)([O-])[O-])[C@@H](O)[C@H]2O)C(=O)N1
- H(+) (MNXM1; mnx:PROTON), H, charge 1, SMILES [H+]
- a flavonol 3-O-[beta-D-xylosyl-(1->2)-beta-D-glycoside] (MNXM731340; chebi:16658), C26H23O12*5, charge 0, SMILES [*]C1=CC2=C(C(=O)C(O[C@@H]3OC(CO)C(O)C(O)C3O[C@@H]3OC[C@@H](O)[C@H](O)[C@H]3O)=C(C3=CC([*])=C([*])C([*])=C3)O2)C([*])=C1
- UDP-alpha-D-xylose (MNXM1363954; chebi:57632), C14H20N2O16P2, charge -2, SMILES O=C1C=CN([C@@H]2O[C@H](COP(=O)([O-])OP(=O)([O-])O[C@H]3OC[C@@H](O)[C@H](O)[C@H]3O)[C@@H](O)[C@H]2O)C(=O)N1
- a flavonol 3-O-glycoside (MNXM738388; chebi:14268), C21H15O8*5, charge 0, SMILES [*]C1=CC2=C(C(=O)C(OC3OC(CO)C(O)C(O)C3O)=C(C3=CC([*])=C([*])C([*])=C3)O2)C([*])=C1
EC numbers: 2.4.2.35 (flavonol-3-O-glycoside xylosyltransferase)

The same reaction in each source database:
- Rhea 19701: a flavonol 3-O-glycoside + UDP-alpha-D-xylose = a flavonol 3-O-[beta-D-xylosyl-(1->2)-beta-D-glycoside] + UDP + H(+)
- ModelSEED rxn17625 (UDP-D-xylose:flavonol-3-O-glycoside 2''-O-beta-D-xylosyltransferase; 2.4.2.35-RXN.c; flavonol-3-O-glycoside xylosyltransferase): UDP-xylose + Flavonol-3-O-Glycosides = UDP + Flavonol-3-B-D-Xylosyl-12-B-D-Glycoside
